Reaction: O-[S-(5Z-tetracosenoylpantetheine)-4'-phosphoryl]-L-serine residue + H(+) + a malonyl-[acp] = O-[S-3-oxo-(7Z-hexacosenoylpantetheine)-4'-phosphoryl]-L-serine residue + CO2 + a soluble [acyl-carrier protein]
Mass and charge balanced.
Compounds:
- O-[S-(5Z-tetracosenoylpantetheine)-4'-phosphoryl]-L-serine residue (MNXM11093; chebi:87856), C38H69N3O9PS*2, charge -1, SMILES [*]N[C@@H](COP(=O)([O-])OCC(C)(C)[C@@H](O)C(=O)NCCC(=O)NCCSC(=O)CCC/C=C\CCCCCCCCCCCCCCCCCC)C([*])=O
- H(+) (MNXM1; mnx:PROTON), H, charge 1, SMILES [H+]
- a malonyl-[acp] (MNXM731939; metacycM:MALONYL-ACP), C17H26N3O11PS*2, charge -2, SMILES [*]N[C@@H](COP(=O)([O-])OCC(C)(C)[C@@H](O)C(=O)NCCC(=O)NCCSC(=O)CC(=O)[O-])C([*])=O
- O-[S-3-oxo-(7Z-hexacosenoylpantetheine)-4'-phosphoryl]-L-serine residue (MNXM11095; chebi:87857), C40H71N3O10PS*2, charge -1, SMILES [*]N[C@@H](COP(=O)([O-])OCC(C)(C)[C@@H](O)C(=O)NCCC(=O)NCCSC(=O)CC(=O)CCC/C=C\CCCCCCCCCCCCCCCCCC)C([*])=O
- CO2 (MNXM13; chebi:16526), CO2, charge 0, SMILES O=C=O
- a soluble [acyl-carrier protein] (MNXM740695; metacycM:ACP), C14H25N3O8PS*2, charge -1, SMILES [*]N[C@@H](COP(=O)([O-])OCC(C)(C)[C@@H](O)C(=O)NCCC(=O)NCCS)C([*])=O

The same reaction in each source database:
- MetaCyc: a (5Z)-tetracos-5-enoyl-[acp] + a malonyl-[acp] + H+ => a (7Z)-3-oxohexacos-7-enoyl-[acp] + a soluble [acyl-carrier protein] + CO2

Names: cis-delta7-3-oxo-C26:1-[acyl-carrier protein] synthase; meromycolic acid 3-oxoacyl-(acyl carrier protein) synthase I
EC numbers: 2.3.1.293 (meromycolic acid 3-oxoacyl-(acyl carrier protein) synthase I)
Source identifiers: MetaCyc RXN1G-306
MetaNetX MNXR123535
